Organisms with evidence: Acidiphilium acidophilum, Acidithiobacillus ferrooxidans, Acidithiobacillus thiooxidans, Advenella mimigardefordensis, Allochromatium vinosum, Pseudaminobacter salicylatoxidans, Thermithiobacillus tepidarius, Thiobacillus aquaesulis, Thiobacillus sp. W5, Thiobacillus thioparus
Source: MetaCyc

Reaction steps:
1. 2 oxidized c-type cytochrome + 2 thiosulfate <=> tetrathionate + 2 reduced c-type cytochrome + 2 H+ (EC 1.8.2.2)
   enzyme: thiosulfate dehydrogenase, gene not recorded (protein thiosulfate dehydrogenase α subunit + thiosulfate dehydrogenase β subunit); cofactors: heme c
   enzyme: thiosulfate dehydrogenase [Allochromatium vinosum], encoded by tsdA (Alvin_0091); cofactors: heme b; inhibited by sulfite; located in periplasm (sensu Gram-negative Bacteria)
   enzyme: thiosulfate dehydrogenase [Campylobacter jejuni], encoded by tsdA (A0A1L7J159); cofactors: heme c
   enzyme: thiosulfate dehydrogenase, gene not recorded
   enzyme: thiosulfate dehydrogenase [Shewanella oneidensis], encoded by otr (Q8E9W8); located in periplasm (sensu Gram-negative Bacteria)

Genes (2): tsdA, otr

The pathway described above is: thiosulfate oxidation I (to tetrathionate)

Identifier: THIOSULFOX-PWY
Synonyms: S4I pathway
Pathway class: Aerobic Respiration; Thiosulfate Oxidation
Expected taxonomic range: Bacteria
References: PMID 26665, 16995898, 5438323, 11272812, 5687645, 10508936, 9082913

Summary:
General Background

Like fermentation, respiration is a process by which electrons are passed from an electron donor to a terminal electron acceptor. However, in respiration the electrons do not pass directly from the donor to the acceptor. Instead, they pass a number of membrane-bound electron carriers that function as a transport chain, passing the electrons from one to another in steps that follow the electrochemical gradients between the electron donor and the acceptor.

Each oxidized member of the electron transfer chain (which can be a flavoprotein, an electron-transfer quinone, a cytochrome, or other type of electron carrier) can be reduced by the reduced form of the preceding member, and the electrons flow through the chain all the way to the terminal acceptor, which could be oxygen in the case of aerobic respiration, or another type of molecule in anaerobic respiration.

Known terminal acceptors include organic compounds ( fumarate, dimethyl sulfoxide, or trimethylamine N-oxide), or inorganic compounds ( nitrate, nitrite, nitrous oxide, chlorate, perchlorate, oxidized manganese ions, ferric iron, gold, selenate, arsenate, sulfate and elemental sulfur).

During the process of electron transfer, a proton gradient is formed across the membrane due to three potential processes:

1. The use of some of the energy associated with the electron transfer for active pumping of protons out of the cell.

2. Exporting protons out of the cell during electron-to-hydrogen transfers.

3. Scalar reactions that consume protons inside the cell, or produce them outside the cell, without actually moving a proton from one compartment to another.

Upon passage of protons back into the cytoplasm, they drive multisubunit ATP synthase enzymes that generate ATP.

About This Pathway

Several pathways of thiosulfate oxidation are known. The two best understood pathways are the oxidation of thiosulfate directly to sulfate, catalyzed by the Sox enzyme system (see thiosulfate oxidation III (multienzyme complex)), and the oxidation of thiosulfate to tetrathionate (this pathway), which in some organisms may be degraded further to sulfate (see tetrathionate oxidation).

Oxidation to tetrathionate is the most common thiosulfate oxidation pathway. It is found in obligate chemolithotrophs, such as Thermithiobacillus tepidarius, Acidithiobacillus ferrooxidans, and Acidithiobacillus thiooxidans [PMID 26665], in facultative species such as Acidiphilium acidophilum, Thiobacillus aquaesulis, and even in some obligate heterotrophs [PMID 10508936].

The enzyme catalyzing this reaction, thiosulfate dehydrogenase, has been partially purified from several organisms, including Acidithiobacillus ferrooxidans [PMID 5687645], Thiobacillus thioparus [PMID 5438323], and Thermithiobacillus tepidarius [Lu88]. More recently, the enzyme has been completely purified from Thiobacillus sp. W5 [PMID 9082913] and Acidithiobacillus thiooxidans [PMID 11272812]. Despite the fact that enzymes from different organisms catalyze the same reaction, only a few structural features are shared by the enzymes that have been characterized.

Certain sulfur-oxidizing organisms can utilize a wide range of polythionates in addition to tetrathionate. For example, Thermithiobacillus tepidarius uses the enzyme trithionate hydrolase to oxidize trithionate to thiosulfate, which is then oxidized to sulfate [Lu88a, Lu88b].
